Tnfsf12
Organism: Mus musculus
Protein name: Tumor necrosis factor ligand superfamily member 12

Receptors in cell-cell communication lists:
Tnfrsf12a (Tumor necrosis factor receptor superfamily member 12A): listed by Baccin 2020, Cain 2020, CellChatDB v2, CellTalkDB, ConnectomeDB2025, LIANA mouse consensus, NicheNet v1, OmniPath ligrecextra, Skelly 2018, Yuzwa 2016; TWEAK signalling; secreted signaling; KEGG: mmu04060; inferred from the human pair; stimulation; Cytokine; both ligand; curators' verdict: correct; PMID 12821115, 11728344, 12529173, 16189514, 23438059, 16526941, 12787562, 11239407, 23750247
Tnfrsf25: listed by Baccin 2020, Cain 2020, CellTalkDB, LIANA mouse consensus, NicheNet v1, Skelly 2018, Yuzwa 2016; Cytokine; secreted ligand; curators' verdict: not expressed; PMID 11094155
Cd163 (Scavenger receptor cysteine-rich type 1 protein M130): listed by ConnectomeDB2025, LIANA mouse consensus, NicheNet v1; inferred from the human pair; predicted; PMID 19473660
Tnfrsf8 (Tumor necrosis factor receptor superfamily member 8): listed by LIANA mouse consensus, OmniPath ligrecextra; PMID 32196115
B1AWN9: listed by OmniPath ligrecextra; PMID 11094155
Egfr (Epidermal growth factor receptor): listed by CellTalkDB; PMID 24037740
Traf2 (TNF receptor-associated factor 2): listed by NicheNet v1; predicted